Data on one enzyme class from the literature (BRENDA)
Reaction: preferential release of dipeptides from a tetrapeptide, e.g. Ala-Gly-/-Ala-Gly. Acts additional information slowly on Ala-Ala-/-Ala-Ala and Gly-Gly-/-Gly-Gly

Substrates and products:
- tetrapeptides are formed from Ala-Ala, Gly-Gly, Ala-Gly and Gly-Ala without prior activation of the carboxyl group, condensation reaction: substrate specificity for a dipeptide with either two Ala residues or one Ala and one Gly residue, not hydrolyzed: pentaglycine, no condensation reaction with: Ser-Gly, Ala-Ala-Gly, Gly-Gly-Ala, Gly-Gly-Gly, Gly-Gly-leu, beta-Ala-Gly, Gly-leu, D-Ala-L-Ala, Gly-D-Ala; Brassica oleracea [Eng 1984]
- Ala-Gly <=> Ala-Gly-Ala-Gly + H2O; Brassica oleracea [Eng 1984]
- Ala-Gly-Ala-Gly + H2O <=> 2 Ala-Gly; Brassica oleracea [Eng 1984]
- Gly-Gly + H2O <=> Gly-Gly-Gly-Gly; Brassica oleracea [Eng 1984]
- Gly-Gly-Gly-Gly + H2O <=> Gly-Gly; Brassica oleracea [Eng 1984]
- Gly-L-Ala + H2O -> Gly-Ala-Gly-Ala; Brassica oleracea [Eng 1984]
- L-Ala-L-Ala + H2O -> Ala-Ala-Ala-Ala; Brassica oleracea [Eng 1984]
- L-Met-Gly + H2O -> ? (very slowly); Brassica oleracea [Eng 1984]

Activators (+):
- thiols (activate, strict requirement for reduced sulfhydryl group); Brassica oleracea [Eng 1984]

Inhibitors (-):
- diisopropylfluorophosphate (alone slightly and in combination with p-hydroxymercuribenzoate strong); Brassica oleracea [Eng 1984]
- dithiothreitol (slight); Brassica oleracea [Eng 1984]
- p-hydroxymercuribenzoate; Brassica oleracea [Eng 1984]
- puromycin (0.005 M: no effect, 0.025 M: complete inhibition, Ala-Gly-Ala-Gly synthesis); Brassica oleracea [Eng 1984]

Specific activity:
- 0.00867 µmol/min/mg; Brassica oleracea [Eng 1984]
- 0.0267 µmol/min/mg; Brassica oleracea [Eng 1984]

Source tissue:
- Caco-2 cell (enzyme activity is promoted by integrin subunit alpha2 blockade but decreased after subunit alpha6 blockade. Proliferative blockade using mitomycin C or hydroxyurea prevent the effects of subunit alpha2 ligation on differentiation); Homo sapiens [Basson 2000]

pH optimum:
- 7.2; Brassica oleracea [Eng 1984]

pH range:
- 6-8.8 (pH 6.0: about 50% of activity maximum, pH 8.8: about 5% of activity maximum); Brassica oleracea [Eng 1984]

Temperature optimum:
- 30 °C (assay at); Brassica oleracea [Eng 1984]

Purification:
- partial; Brassica oleracea [Eng 1984]

Enzyme: EC 3.4.14.6: dipeptidyl-dipeptidase.
Class: Hydrolases > Acting on peptide bonds (peptidases) > Dipeptidyl-peptidases and tripeptidyl-peptidases
Synonyms: dipeptidyl ligase, dipeptidyl tetrapeptide hydrolase, hydrolase, dipeptidyl tetrapeptide, tetrapeptide dipeptidase
Protein:
- Homo sapiens [Basson 2000]
- cabbage; Brassica oleracea [Eng 1984]

References:
[Eng 1984] Eng, F.W.H.T. Dipeptidyl tetrapeptide hyrolase, a new enzyme with dipeptidyl ligase activity (1984), Can. J. Biochem. Cell Biol., 62, 516-528.
[Basson 2000] Basson, M.D.; Emenaker, N.J.; Sanders, M.A. alpha Integrin subunits regulate human (Caco-2) intestinal epithelial proliferation and phenotype (2000), Cell. Physiol. Biochem., 10, 27-36.